Pathway figure: Viral modulation of death-receptor mediated apoptosis
Paper: Virus Infection and Death Receptor-Mediated Apoptosis. Xingchen Zhou, et al. Viruses. 2017 Nov;9(11):316. PMC5707523, F1
Automatic matches of the figure's words to Homo sapiens gene names (unchecked): TNF, FAS, FADD, TRADD, TRAF2, BAX

Caption: Viral modulation of death-receptor mediated apoptosis. Death receptors Fas, TRAIL-R and TNF-R form DISC upon binding to their ligands, activate caspase cascade and subsequently initiate extrinsic apoptosis. Caspase-8 activation can cleavage BID to tBID and link to mitochondria-mediated intrinsic apoptosis pathway. Virus infection regulates death receptor-mediated extrinsic apoptosis mainly through virally encoded proteins. The regulatory mechanisms involve: (1) regulating the expression and function of death receptors/ligands; (2) interfering DISC formation and function; (3) regulating caspase activities; (4) regulating the expression and function of pro-apoptotic and anti-apoptotic proteins. Black arrow represents signal induction; grey arrow represents signal induced by viruses; grey T bar represents signal inhibited by viruses.
